# Anks3-Nek8 complex

Organism: Mus musculus
Source: CORUM
Cell line: HEK 293T cells
Purification: coimmunoprecipitation
Reference: PMID 25671767

Subunits (2):
- Anks3 (ankyrin repeat and sterile alpha motif domain containing 3): Ankyrin repeat and SAM domain-containing protein 3
- Nek8 (NIMA (never in mitosis gene a)-related expressed kinase 8): Serine/threonine-protein kinase Nek8

Functions: kidney development; cilium
